MNXR187705: reaction in the MetaNetX namespace

Reaction: diphosphate (MNXM11) + tabtoxin (MNXM147320) + H(+) (MNXM1) + AMP (MNXM728294) = L-threonine (MNXM142) + tabtoxinine beta-lactam (MNXM147321) + ATP (MNXM3)
Mass and charge balanced.
Compounds:
- diphosphate (MNXM11; chebi:33019), HO7P2, charge -3, SMILES [H]OP(=O)([O-])OP(=O)([O-])[O-]
- tabtoxin (MNXM147320; chebi:156429), C11H19N3O6, charge 0, SMILES C[C@@H](O)[C@H](NC(=O)[C@@H](N)CC[C@]1(O)CNC1=O)C(=O)O
- H(+) (MNXM1; mnx:PROTON), H, charge 1, SMILES [H+]
- AMP (MNXM728294; chebi:456215), C10H12N5O7P, charge -2, SMILES NC1=NC=NC2=C1N=CN2[C@@H]1O[C@H](COP(=O)([O-])[O-])[C@@H](O)[C@H]1O
- L-threonine (MNXM142; chebi:57926), C4H9NO3, charge 0, SMILES C[C@@H](O)[C@H]([NH3+])C(=O)[O-]
- tabtoxinine beta-lactam (MNXM147321; chebi:156430), C7H12N2O4, charge 0, SMILES N[C@@H](CC[C@]1(O)CNC1=O)C(=O)O
- ATP (MNXM3; chebi:30616), C10H12N5O13P3, charge -4, SMILES NC1=NC=NC2=C1N=CN2[C@@H]1O[C@H](COP(=O)([O-])OP(=O)([O-])OP(=O)([O-])[O-])[C@@H](O)[C@H]1O
EC numbers: 6.3.2

The same reaction in each source database:
- MetaCyc RXN-19254: ATP + tabtoxinine-beta-lactam + L-threonine => AMP + diphosphate + beta-tabtoxin + H+
- ModelSEED rxn47904: ATP + L-Threonine + tabtoxinine-beta-lactam = PPi + AMP + 2 H+ + beta-tabtoxin
